1124329-14-1
Type: chemical
Organism: Homo sapiens
Identifier: CID:56973724

Targets:
1124329-14-1 (chemical) down-regulates TTK by chemical inhibition. Other